CCDC28A (coiled-coil domain containing 28A)
Signalling relations curated in SPIKE. Organism: Homo sapiens.

- Interacts with: NFKBIB (Y2H) [PMID 14743216, 17145710]